Simplified model depicting (a) Novel positive feedback loop between TGF-Beta-SMAD3 and KLF17 in cancer cells
KLF17 empowers TGF-β/Smad signaling by targeting Smad3-dependent pathway to suppress tumor growth and metastasis during cancer progression. A Ali, et al. Cell Death Dis. 2015 Mar;6(3):e1681. PMC4385926, Figure 9

A simplified model depicting (a) Novel positive feedback loop between TGF-β-SMAD3 and KLF17 in cancer cells. (b) Novel cross-talk between SMAD3- KLF17 pathways on a subset of metastasis-associated genes via KLF17RE/SBE region in cancer cells

Possible Homo sapiens genes, matched automatically to the figure's text: KLF17, SMAD3, SATB1, CADM1, SPARC, MTDH
